Pathway figure: CCAT2 role in CRC progression and metastasis
Paper: The CCAT2 enigma: pioneering insights into colorectal cancer pathophysiology and therapeutic innovation. Maryam Fathollahzadeh, et al. Cancer Cell Int. 2026;26(NA). PMC12821247, F4
Possible Homo sapiens genes, matched automatically to the figure's text: CCAT2, RAB14, GSK3B, HK2, LDHA, CDH2, CCND1, MYC, AURKB, CTNNB1

Caption: CCAT2 role in CRC progression and metastasis. The Wnt/β-catenin signaling pathway has critical role in tumor proliferation, survival, and metastasis in CRC cells. The Wnt ligand binds to the Frizzled receptor and stabilizes β-catenin by inhibiting the GSK3β destruction complex, leading to its nuclear translocation. This process results in β-catenin interaction to activate genes like cyclin D1 and cyclin E1, driving tumor cell cycle progression. CCAT2 amplifies this pathway by enhancing ERK phosphorylation, while TAF15 and AURKB contribute to mitotic progression and chromosomal instability. The illustration also shows metabolic reprogramming via PKM2, LDHA, and GLUT1, increasing glucose uptake and lactate production, with MYC transcription further promoting glycolysis. Annotations of colorectal and liver metastasis, along with the inhibitory effects of CCAT2 and MYC on Wnt signaling, emphasize the pathway’s dynamic role, making it a potential therapeutic target, illustrated with color-coded pathways and molecular interactions
